Type: synthetic organic

Targets:
1. neurotrophic receptor tyrosine kinase 1 [NTRK1] (inhibitor, inhibition; pIC50 8.4; human)
2. neurotrophic receptor tyrosine kinase 2 [NTRK2] (inhibitor, inhibition; pIC50 9.2; human)
3. neurotrophic receptor tyrosine kinase 3 [NTRK3] (inhibitor, inhibition; pIC50 9.6; human)

Ligand: eratrectinib